Reaction: anthranilate,NADPH:oxygen oxidoreductase (1,2-hydroxylating, deaminating, decarboxylating)
KEGG reaction R00825

## Equation
Anthranilate + Oxygen + NADPH + H+ <=> Catechol + Ammonia + CO2 + NADP+

## Compounds
- NADPH (C00005, C21H30N7O17P3)
- NADP+ (C00006, C21H29N7O17P3)
- Oxygen (C00007, O2)
- CO2 (C00011, CO2)
- Ammonia (C00014, NH3)
- H+ (C00080, H)
- Catechol (C00090, C6H6O2)
- Anthranilate (C00108, C7H7NO2)

## Substrate-product pairs
- NADPH / NADP+ (RC00001)
- Catechol / Anthranilate (RC00192)

## Pathways
- Aminobenzoate degradation (map00627)
- Metabolic pathways (map01100)
- Microbial metabolism in diverse environments (map01120)

## Modules
- Anthranilate degradation, anthranilate => catechol (M00637)

## Enzymes
- anthranilate 1,2-dioxygenase (deaminating, decarboxylating) (EC 1.14.12.1)

## Orthologs
- anthranilate 1,2-dioxygenase (deaminating, decarboxylating) large subunit (antA, K05599)
- anthranilate 1,2-dioxygenase (deaminating, decarboxylating) small subunit (antB, K05600)
- anthranilate 1,2-dioxygenase reductase component (antC, K11311)
- anthranilate 1,2-dioxygenase large subunit (andAc, K16319)
- anthranilate 1,2-dioxygenase small subunit (andAd, K16320)
- anthranilate 1,2-dioxygenase ferredoxin component (andAb, K18248)
- anthranilate 1,2-dioxygenase ferredoxin reductase component (andAa, K18249)

## Comment
- NADH (see R00823)

## Cross-references
- RHEA: 11075
